Lipid metabolism pathway
Organism: Homo sapiens. WikiPathways WP3965.
Classified as: obesity; lipid metabolic pathway; white fat cell

Lipid metabolism is the break down or storage of fats for energy.  These fats are obtained from food or synthesized by an animal's liver. Lipid metabolism occurs in plants, though the processes differ in some ways compared to animals. Lipogenesis is the process of synthesizing fats. Lipid metabolism often begins with hydrolysis, which occurs when a chemical breaks down as a reaction to coming in contact with water. Since lipids (fats) are hydrophobic, hydrolysis in lipid metabolism occurs in the cytoplasm which ends up creating glycerol and fatty acids. Due to the hydrophobic nature of lipids they require special transport proteins known as lipoproteins, which are hydrophilic. Lipoproteins are categorized by their density levels. The varying densities between the types of lipoproteins are characteristic to what type of fats they transport. Some lipoproteins are synthesized in the liver; others originate elsewhere.
Description source: Wikipedia.

Proteins on this pathway have targeted assays available via the CPTAC Assay Portal.

How the pathway is wired:
- Pyruvate [mitochondria] is converted to Acetyl-CoA (mit) [mitochondria] (catalysed by PDHA1 [mitochondria])
- Acetyl-CoA (mit) [mitochondria] is converted to Citrate
- Citrate is converted to Acetyl-CoA (cyt) (catalysed by ACLY)
- Acetyl-CoA (cyt) is converted to Malonyl-CoA (catalysed by ACACA)
- Malonyl-CoA is converted to Palimitate (catalysed by FASN)
- Palimitate is converted to Palimitate-CoA (catalysed by ACSBG1)
- Palimitate-CoA leads to [Fatty acid elongation]
- Palimitate-CoA leads to [Glycerolipid metabolism]
- Palimitate-CoA is converted to [Glycerophospholipid metabolism]
- [Glycerolipid metabolism] leads to TAG [vesicle]
- TAG [vesicle] is converted to DAG [vesicle] (catalysed by PNPLA2)
- DAG [vesicle] is converted to MAG [vesicle] (catalysed by LIPE)
- MAG [vesicle] is converted to Free fatty acids
- BCAA [mitochondria] is converted to BCFA (catalysed by BCKDHA [mitochondria])
- AKT (AKT3, AKT2, AKT1) stimulates ACLY
- Acetate is converted to Acetyl-CoA (cyt) (catalysed by ACSS2)
- PKA regulatory subunit type I; PKA regulatory subunit type II; PKA catalytic subunit (PRKACG:PRKACA:PRKAR1A:PRKAR2B:PRKAR2A:PRKAR1B:PRKACB complex) stimulates ACLY
- PKA regulatory subunit type I; PKA regulatory subunit type II; PKA catalytic subunit (PRKACG:PRKACA:PRKAR1A:PRKAR2B:PRKAR2A:PRKAR1B:PRKACB complex) stimulates ABHD5
- PKA regulatory subunit type I; PKA regulatory subunit type II; PKA catalytic subunit (PRKACG:PRKACA:PRKAR1A:PRKAR2B:PRKAR2A:PRKAR1B:PRKACB complex) stimulates LIPE
- ABHD5 stimulates PNPLA2 (dashed line)
- AMPK subunit α; AMPK subunit β; AMPK subunit γ (PRKAG3:PRKAG1:PRKAA1:PRKAB2:PRKAB1:PRKAA2:PRKAG2 complex) inhibits ACACA
- HILPDA inhibits PNPLA2 (PMID 29256392)
- PLIN1 inhibits LIPE (dashed line; PMID 23399566)

Members (29): AKT3, PLIN1, HILPDA, PNPLA2, LIPE, ACACA, PRKAG3, PDHA1, PRKAG1, ABHD5, BCKDHA, FASN, ACLY, PRKAA1, ACSS2, PRKAB2, AKT2, PRKAB1, PRKAA2, AKT1, PRKAG2, ACSBG1, PRKACG, PRKACA, PRKAR1A, PRKAR2B, PRKAR2A, PRKAR1B, PRKACB

Compounds: BCAA (CHEBI:22918), BCFA (CHEBI:35819), Pyruvate (CHEBI:15361), Acetyl-CoA (mit) (CHEBI:15351), Citrate (CHEBI:30769), Acetyl-CoA (cyt) (CHEBI:15351), Malonyl-CoA (CHEBI:15531), Palimitate (CHEBI:15756), Palimitate-CoA (CHEBI:15525), Acetate (CHEBI:30089), TAG (CHEBI:17855), DAG (CHEBI:18035), MAG (CHEBI:17408), Free fatty acids (CHEBI:35366)

Linked pathways: Glycerolipid metabolism; Fatty acid elongation; Glycerophospholipid metabolism
Diagram labels: Mitochondria; rate limiting step; Lipogenesis; Lipolysis; Lipid droplet
Notes on components:
- ACACA: P:S23,P:S29,P:S79,P:S47,P:S49
- BCAA: Branched-chain amino acid
- ACLY: P:S455,P:S653,P:S1090
- ACSS2: P:S30,P:S263,P:S267
- BCFA: Branched-chain fatty acid
- MAG: Monoglyceride
References:
- Zhang X et al. (2017) Inhibition of intracellular lipolysis promotes human cancer cell adaptation to hypoxia. Elife. PMID 29256392
- Asfa AS et al. (2016) Phosphoprotein network analysis of white adipose tissues unveils deregulated pathways in response to high-fat diet. Sci Rep. PMID 27180971
- Grahn TH et al. (2013) FSP27 and PLIN1 interaction promotes the formation of large lipid droplets in human adipocytes. Biochem Biophys Res Commun. PMID 23399566